Ouyang2014 - photomorphogenic UV-B signalling network (BioModels BIOMD0000000545)

Organism: Arabidopsis thaliana
Publication: PMID 25049395
Annotated as: GO:0009640

Ouyang2014 - photomorphogenic UV-B signalling network
This model is described in the article:
Coordinated photomorphogenic UV-B signaling network captured by mathematical modeling.
Ouyang X, Huang X, Jin X, Chen Z, Yang P, Ge H, Li S, Deng XW.
Proc. Natl. Acad. Sci. U.S.A. 2014 Aug; 111(31): 11539-11544
Abstract:
Long-wavelength and low-fluence UV-B light is an informational signal known to induce photomorphogenic development in plants. Using the model plant Arabidopsis thaliana, a variety of factors involved in UV-B-specific signaling have been experimentally characterized over the past decade, including the UV-B light receptor UV resistance locus 8; the positive regulators constitutive photomorphogenesis 1 and elongated hypocotyl 5; and the negative regulators cullin4, repressor of UV-B photomorphogenesis 1 (RUP1), and RUP2. Individual genetic and molecular studies have revealed that these proteins function in either positive or negative regulatory capacities for the sufficient and balanced transduction of photomorphogenic UV-B signal. Less is known, however, regarding how these signaling events are systematically linked. In our study, we use a systems biology approach to investigate the dynamic behaviors and correlations of multiple signaling components involved in Arabidopsis UV-B-induced photomorphogenesis. We define a mathematical representation of photomorphogenic UV-B signaling at a temporal scale. Supplemented with experimental validation, our computational modeling demonstrates the functional interaction that occurs among different protein complexes in early and prolonged response to photomorphogenic UV-B.

Compartments: Hypctol (size 1) BTO:0000613

Species
- CS: initial 0.2; UniProt Q9SYX2 SPA1; UniProt P43254 COP1
- CD: initial 10; UniProt Q8LGH4 CUL4; UniProt Q9M086 DCAF1
- CDCS: initial 2; UniProt P43254 COP1; UniProt Q9SYX2 SPA1; UniProt Q9M086 DCAF1; UniProt Q8LGH4 CUL4
- UVR8M: initial 0; UniProt Q9FN03 UVR8
- UCS: initial 0; UniProt Q9SYX2 SPA1; UniProt P43254 COP1; UniProt Q9FN03 UVR8
- UVR8D: initial 20; UniProt Q9FN03 UVR8
- RUP: initial 0; UniProt Q9LTJ6 RUP1
- UR: initial 0; UniProt Q9LTJ6 RUP1; UniProt Q9FFA7 RUP2
- UVR8_M: initial 0; UniProt Q9FN03 UVR8
- COP1: initial 4.2; UniProt P43254 COP1
- HY5: initial 0.25; UniProt O24646 HY5
- FHY3: initial 5; fixed; UniProt Q9LIE5 FHY3
- DWD: initial 20; InterPro IPR001680
- CDW: initial 0; UniProt Q8LGH4 CUL4; UniProt Q9M086 DCAF1; InterPro IPR001680

Reactions
1. r1: (nothing) => CS
   modifiers: HY5 (raises the rate), FHY3 (raises the rate), CS
   rate = ks1 * (1 + UV * n3 * (HY5 + FHY3)) - kdr1 * (1 + n1 * UV) * CS
2. r2: (nothing) => RUP
   modifiers: UCS (raises the rate), RUP
   rate = ks2 * (1 + UV * UCS) - kdr2 * RUP
3. r3: 2 UVR8M => UVR8D
   modifier: UVR8M
   rate = k1 * UVR8M^2
4. r4: 2 CS + 2 UVR8M <=> UCS
   modifiers: CS, UVR8M, UCS
   rate = ka1 * CS^2 * UVR8M^2 - kd1 * UCS
5. r5: 2 CS + CD <=> CDCS
   modifiers: CS, CD, CDCS
   rate = ka2 * CS^2 * CD - kd2 * CDCS
6. r6: UVR8M + RUP => UR
   modifiers: UVR8M, RUP
   rate = ka3 * UVR8M * RUP
7. r7: 2 UR => UVR8D + 2 RUP
   modifier: UR
   rate = kd3 * UR^2
8. r8: UVR8D => 2 UVR8M
   modifier: UVR8D
   rate = k2 * UVR8D
9. r9: (nothing) => HY5
   modifiers: CDCS (lowers the rate), CDW (lowers the rate), UCS (raises the rate), HY5
   rate = ks3 * (1 + n2 * UV) - kdr3 * (CDCS / (kdr3a + CDCS) + CDW / (kdr3b + CDW) - UCS / (ksr + UCS)) * HY5
10. r10: CD + DWD <=> CDW
   modifiers: CD, DWD, CDW
   rate = ka4 * CD * DWD - kd4 * CDW

Rules and equations
- UM_Total = 2 * UCS + UVR8M + UR
- COP1_Total = 2 * UCS + 2 * CDCS + CS

Parameters
ks1 = 0.23; ks2 = 4.0526; kdr1 = 0.1; kdr2 = 0.2118; k1 = 0.0043; k2 = 161.62; ka1 = 0.0372; ka2 = 0.0611; ka3 = 4.7207; kd1 = 94.3524; kd2 = 50.6973; kd3 = 0.5508
ks3 = 0.4397; kdr3 = 1.246; UV = 1; ka4 = 10.1285; kd4 = 1.1999; n1 = 3; n2 = 2; n3 = 3.5; kdr3a = 0.9735; kdr3b = 0.406; ksr = 0.7537